Regulon: MdcY regulon
Organism: Methylibium petroleiphilum PM1
Source: RegPrecise 3
Regulator type: Transcription factor
Size: 9 genes in 2 operons
Method: comparative genomics reconstruction; positions are relative to the first gene's start codon
Biological process: Malonate metabolism
Regulator family: GntR/Others
Regulator locus tag: Mpe_A2899
Regulog: MdcY - Comamonadaceae

Regulated operons:
Operon Aave_1513-mdcR-matC-mdcA-mdcC-mdcD-mdcE-mdcB
  Site: ATGTATACAT at -56 (score 4.6)
  Aave_1513 (Mpe_A2898): putative exported protein
  mdcR (Mpe_A2897): Malonate utilization transcriptional regulator, LysR family
  matC (Mpe_A2896): malonate transporter
  mdcA (Mpe_A2895): Malonate decarboxylase, alpha subunit
  mdcC (Mpe_A2894): Malonate decarboxylase delta subunit, acyl-carrier protein
  mdcD (Mpe_A2893): Malonate decarboxylase, beta subunit
  mdcE (Mpe_A2892): Malonate decarboxylase gamma subunit
  mdcB (Mpe_A2891): Triphosphoribosyl-dephospho-CoA synthetase (EC 2.7.8.25)
Operon mdcY
  Site: ATGTATACAT at -62 (score 4.6)
  mdcY (Mpe_A2899): Transcriptional regulator of malonate metabolism, GntR family
